Pmfbp1 (MGI:MGI:1930136)
Organism: Mus musculus
Type: Gene Ontology causal activity model

Annotated activities:
- Pmfbp1 has no recorded molecular function [no data found: GO_REF:0000015]
Other statements:
- Pmfbp1 (located in cytoplasm) [direct assay: PMID 11468771]